Reactions recorded in ECMDB (Escherichia coli K-12 MG1655)

Imidazole acetol-phosphate + L-Glutamic acid + L-Glutamate => Oxoglutaric acid + L-histidinol-phosphate (PW_R002871)
L-Histidinol + NAD => NADH + Hydrogen ion + Histidinal (PW_R002873)
Water + NAD + Histidinal => 2 Hydrogen ion + NADH + L-Histidine (PW_R002874)
Cadaverine + S-Adenosylmethioninamine => 5'-Methylthioadenosine + Hydrogen ion + Aminopropylcadaverine (R08359; PMID 21988831)
3-Methyl-2-oxovaleric acid + Water + Acetyl-CoA => Coenzyme A + Hydrogen ion + 2-Isopropylmalic acid (PW_R002875)
2-Isopropylmalic acid => Water + Isopropylmaleate (PW_R002876)
Isopropylmaleate + Water => 3-Isopropylmalate (PW_R002877)
3-Methyl-2-oxovaleric acid + L-Glutamic acid + L-Glutamate => Oxoglutaric acid + L-Isoleucine (PW_R002928)
(R)-2,3-Dihydroxy-isovalerate + Hydrogen ion + NADPH => NADP + (R) 2,3-Dihydroxy-3-methylvalerate (PW_R002884)
2-Aceto-2-hydroxy-butyrate + NADPH + Hydrogen ion => NADP + (R) 2,3-Dihydroxy-3-methylvalerate (PW_R002926)
2-dehydropantoate + NADPH + Hydrogen ion + 2-Dehydropantoate => NADP + (R)-pantoate + (R)-Pantoate (PW_R003000)
4 Copper + 4 Hydrogen ion + Oxygen => 4 Copper + 2 Water (PMID 21988831)
(S)-2-Acetolactate + Hydrogen ion + NADPH => NADP + (R)-2,3-Dihydroxy-isovalerate (PW_R005277)
(R)-2,3-Dihydroxy-isovalerate => Water + Isovaleric acid (PW_R002885)
(R) 2,3-Dihydroxy-3-methylvalerate => Water + 3-Methyl-2-oxovaleric acid (PW_R002927)
L-Aspartic acid + Water + Adenosine triphosphate + L-Glutamine => L-Asparagine + Hydrogen ion + Adenosine monophosphate + L-Glutamic acid + Pyrophosphate + L-Glutamate (PW_R002887)
L-Aspartic acid + Adenosine triphosphate + Ammonium => L-Asparagine + Adenosine monophosphate + Pyrophosphate + Hydrogen ion (PW_R002888)
L-Homoserine + Succinyl-CoA => Coenzyme A + O-Succinyl-L-homoserine (PW_R002889)
L-Cystathionine => Hydrogen ion + Homocysteine + 2-aminoprop-2-enoate (PW_R002891)
Homocysteine + N5-methyl--tetrahydropteroyl tri-L-glutamate => tetrahydropteroyltri-L-glutamate + L-Methionine (PW_R002892)
Chorismate + L-Glutamine => L-Glutamic acid + Pyruvic acid + Hydrogen ion + 2-Aminobenzoic acid + L-Glutamate (PW_R002894)
4 Iron + 4 Hydrogen ion + Oxygen => 4 Fe3+ + 2 Water (PMID 22102590, 21988831)
2-Aminobenzoic acid + Phosphoribosyl pyrophosphate => Pyrophosphate + N-(5-phosphoribosyl)-anthranilate (PW_R002895)
N-(5-phosphoribosyl)-anthranilate => 1-(o-carboxyphenylamino)-1'-deoxyribulose 5'-phosphate (PW_R002896)
1-(o-carboxyphenylamino)-1'-deoxyribulose 5'-phosphate + Hydrogen ion => Water + Carbon dioxide (PW_R002897)
1-(o-carboxyphenylamino)-1'-deoxyribulose 5'-phosphate + Hydrogen ion => Water + Carbon dioxide + (1S,2R)-1-C-(indol-3-yl)glycerol 3-phosphate (PW_R002898)
(1S,2R)-1-C-(indol-3-yl)glycerol 3-phosphate => D-Glyceraldehyde 3-phosphate + Indole (PW_R002899)
Indole + L-Serine => Water + L-Tryptophan (PW_R002900)
L-Tryptophan => Hydrogen ion + Indole + 2-Aminoacrylic acid (PW_R002901)
Coenzyme A + a 2,3,4- saturated fatty acid + Adenosine triphosphate => Adenosine monophosphate + Pyrophosphate + a 2,3,4-saturated fatty acyl CoA (PW_R002904)
Butyric acid + Coenzyme A + Adenosine triphosphate => Adenosine triphosphate + Butyryl-CoA (PW_R003758)
Adenosine triphosphate + Coenzyme A + Capric acid => Adenosine monophosphate + Decanoyl-CoA (n-C10:0CoA) + Decanoyl-CoA (N-C10:0CoA) (PW_R003759)
L-Aspartic acid + Hydrogen ion <=> beta-Alanine + Carbon dioxide (R00489; PMID 22102590, 21988831)
Adenosine triphosphate + Coenzyme A + Caproic acid => Adenosine monophosphate + Hexanyl-CoA (PW_R003760)
Dodecanoic acid + Coenzyme A + Adenosine triphosphate => Adenosine monophosphate + Lauroyl-CoA (PW_R003761)
Myristic acid + Coenzyme A + Adenosine triphosphate => Adenosine monophosphate + Tetradecanoyl-CoA (PW_R003762)
Caprylic acid + Adenosine triphosphate + Coenzyme A => Adenosine monophosphate + Octanoyl-CoA (PW_R003763)
Palmitic acid + Coenzyme A + Adenosine triphosphate => Adenosine monophosphate + Palmityl-CoA (PW_R003764)
Stearic acid + Adenosine triphosphate + Coenzyme A => Adenosine monophosphate + Stearoyl-CoA (PW_R003765)
3-Hydroxybutyryl-CoA => Crotonoyl-CoA (PW_R003767)
(S)-Hydroxydecanoyl-CoA => (2E)-Decenoyl-CoA (PW_R003772)
trans-2-Hexenoyl-CoA <= (S)-Hydroxyhexanoyl-CoA (PW_R003777)
beta-Alanine + Adenosine triphosphate + (R)-Pantoate <=> Adenosine monophosphate + Hydrogen ion + Pantothenic acid + Pyrophosphate (R02473; PMID 21988831)
(3Z)-Dodec-3-enoyl-CoA => (2E)-Dodecenoyl-CoA (PW_R003782)
(S)-3-Hydroxytetradecanoyl-CoA => (2E)-Tetradecenoyl-CoA (PW_R003787)
(S)-Hydroxyoctanoyl-CoA => (2E)-Octenoyl-CoA (PW_R003792)
(S)-3-Hydroxyhexadecanoyl-CoA => (2E)-Hexadecenoyl-CoA (PW_R003797)
(S)-3-Hydroxyoctadecanoyl-CoA => trans-Octadec-2-enoyl-CoA + Trans-Octadec-2-enoyl-CoA (PW_R003802)
D-Erythrose 4-phosphate + Water + Phosphoenolpyruvic acid => Phosphate + 3-deoxy-D-arabino-heptulosonate-7-phosphate (PW_R002910)
3-deoxy-D-arabino-heptulosonate-7-phosphate => Phosphate + 3-Dehydroquinate (PW_R002911)
3-Dehydroquinate => Water + 3-dehydroshikimate + 3-Dehydro-shikimate (PW_R002912)
3-dehydroshikimate + Hydrogen ion + NADPH + 3-Dehydro-shikimate => NADP + Shikimic acid (PW_R002913)
alpha-Ketoisovaleric acid + Water + 5,10-Methylene-THF + a-Ketoisovaleric acid <=> 2-Dehydropantoate + Tetrahydrofolic acid (R01226; PMID 21988831)
Shikimic acid + Adenosine triphosphate => Adenosine diphosphate + Hydrogen ion + shikimate 3-phosphate + ADP + Shikimate 3-phosphate (PW_R002915)
shikimate 3-phosphate + Phosphoenolpyruvic acid + Shikimate 3-phosphate => Phosphate + 5-enolpyruvyl-shikimate 3-phosphate (PW_R002916)
5-enolpyruvyl-shikimate 3-phosphate => Phosphate + Chorismate (PW_R002917)
L-Aspartate-semialdehyde + Hydrogen ion + NADPH => NADP + L-Homoserine (PW_R002918)
L-Homoserine + Adenosine triphosphate => Adenosine diphosphate + Hydrogen ion + O-Phosphohomoserine + ADP (PW_R002920)
O-Phosphohomoserine + Water => Phosphate + L-Threonine (PW_R002921)
L-Threonine => Hydrogen ion + Water + (2Z)-2-aminobut-2-enoate (PW_R002922)